Organism: Mus musculus
Source: PhosphoSitePlus regulatory sites

Modified sites with a known effect (1):
- Y348 phosphorylation: TRPPEPVySTVNKLC | function: molecular association, regulation | protein binding: CSK (induced) | PMID 13129934

Protein: Dlg2 (discs large MAGUK scaffold protein 2)
Protein type: Adaptor/scaffold
UniProt: Q91XM9
